TCM Regulates PI3K/Akt Signal Pathway to Intervene Atherosclerotic Cardiovascular Disease
TCM Regulates PI3K/Akt Signal Pathway to Intervene Atherosclerotic Cardiovascular Disease. Jiali Liu, et al. Evid Based Complement Alternat Med. 2021;2021:4854755. PMC8702326, F1

PI3K/Akt signaling pathway activates inflammation and repairs vascular endothelium and participates in the development of AS. ↑ represents activation, and ⊥ represents inhibition.
